Enzyme class EC 3.12.1.-: Hydrolases > Acting on sulfur-sulfur bonds > Acting on sulfur-sulfur bonds

Members:

- EC 3.12.1.1: trithionate hydrolase. trithionate + H2O = thiosulfate + sulfate + H(+)
